Text mining of the figure suggests these Homo sapiens genes: GSK3B, SMAD7, SMAD4, CTNNB1
Text mining of the figure suggests these Mus musculus genes: Gsk3b, Smad7, Smad4, Ctnnb1

Caption: Multi-component nature of TGFβ and Wnt Pathways. Interactions between the individual components of each pathway are shown with interrupted arrows. For references please refer to . Abbreviations used are: LRP, Low density Lipoprotein Receptor Protein, Fzd, Frizzled, RII, TGFβ type II receptor, RI, TGFβ type I receptor or Alk5, Dvl, Dishevelled, GSKβ, Glycogen Synthase Kinase 3 beta, Apc, Adenomatous Polyposis Coli, P-Smad, phosphorylated, ligand activated Smad, LEF, Lymphoid Enhancer Binding Factor, TCF, T Cell-Specific Transcription factor-1
Paper: Cross-Talk Between Transforming Growth Factor-β & Wingless/Int Pathways in Lung Development & Disease. Parviz Minoo, et al. Int J Biochem Cell Biol. ;42(6):809-812. PMC2862795, F1
Pathway figure: Multi-component nature of TGFB and Wnt Pathways
